Innate immune modulation mechanisms by SARS-CoV and Middle East respiratory syndrome-related coronavirus (MERS-CoV)
COVID-19: Molecular and Cellular Response. Shamila D. Alipoor, et al. Front Cell Infect Microbiol. 2021;11:563085. PMC7904902, F4

The innate immune modulation mechanisms by SARS-CoV and Middle East respiratory syndrome-related coronavirus (MERS-CoV). Double stranded (ds)RNA, a by-product of RNA virus replication in the cytoplasm, is sensed by the pattern recognition receptors such as retinoic-acid inducible gene I (RIG-I) and melanoma differentiation-associated protein 5 (MDA5) which subsequently leads to activation of the kinase TANK Binding Kinase 1 (TBK1). These kinases then phosphorylate interferon (IFN) regulatory factor 3 (IRF3) and traffic to the nucleus to active the transcription of IFNs. Viral proteins actively modulate this pathway. Open reading frame (ORF)3b, nucleocapsid (N), and non-structural protein (NSP)1 affect the signal transduction pathway that activates IRF3. In addition, the papain-like protease (PLP) blocks the phosphorylation of IRF3 and its activation. Viral protein 4a suppress the activation of RIG-I/MDA5 signaling and blocks the induction of IFNs through interaction with dsRNA.

Possible Homo sapiens genes, matched automatically to the figure's text: RIGI, TBK1, SH2D3A, IRF3, PLP1, PTHLH, PRDX5, PDXP
